Reaction catalysed:
- 2 a Fe(II)-siderophore + NAD(+) + H(+) = 2 a Fe(III)-siderophore + NADH
- 2 a Fe(II)-siderophore + NADP(+) + H(+) = 2 a Fe(III)-siderophore + NADPH
Rhea reactions: 2 a Fe(II)-siderophore + NAD(+) + H(+) = 2 a Fe(III)-siderophore + NADH (RHEA:15061); 2 a Fe(II)-siderophore + NADP(+) + H(+) = 2 a Fe(III)-siderophore + NADPH (RHEA:28795)
Cofactors recorded on its proteins: FAD (2), FMN (1), [2Fe-2S] cluster (1)

Swiss-Prot proteins (3 in 3 organisms):
- Acinetobacter baumannii: bauF (A0A1E3M8P2)
- Archaeoglobus fulgidus (strain ATCC 49558 / DSM 4304 / JCM 9628 / NBRC 100126 / VC-16): feR (O29428)
- Vibrio vulnificus: iutB (A0A1W7HCY1)

This is EC 1.16.1.10, ferric-chelate reductase [NAD(P)H].
Other names: ferric reductase
Class: Oxidoreductases (EC 1.-.-.-) > Oxidizing metal ions (EC 1.16.-.-) > With NAD(+) or NADP(+) as acceptor (EC 1.16.1.-)
Comments:
- The enzyme catalyzes the reduction of bound ferric iron in a variety of iron chelators (siderophores), resulting in the release of ferrous iron.
- The enzyme from the hyperthermophilic archaeon Archaeoglobus fulgidus is not active with uncomplexed Fe(III). cf. EC 1.16.1.7 and EC 1.16.1.9.
